# Clathrin-coated pit
Organism: Homo sapiens
Source: UniProt location, location

Members (35):
- AAK1, AP1G1, AP1S1, AP1S2, AP1S3, APP, ARRB1, ARRB2, ATAT1, CEMIP, CTTN, DAB2, DGKD, DNM1, DNM1L, DNM2, EPN1, EPS15, FCHO1, FCHO2, FCHSD2, FNBP1, INPP5F, ITSN1, LDLR, MYO6, OCRL, PICALM, RAB35, REPS1, SGIP1, SH3BP4, SPHK1, TNK2, VLDLR